RHEA:70219: corticosterone + NADPH + H(+) = 20beta-dihydrocorticosterone + NADP(+)

Left side:
- corticosterone: CHEBI:16827; formula C21H30O4, charge 0; SMILES C[C@]12C[C@H](O)[C@H]3[C@@H](CCC4=CC(=O)CC[C@@]43C)[C@@H]1CC[C@@H]2C(=O)CO
- NADPH [NADPH(4−)]: CHEBI:57783; formula C21H26N7O17P3, charge -4; SMILES NC(=O)C1=CN([C@@H]2O[C@H](COP(=O)([O-])OP(=O)([O-])OC[C@H]3O[C@@H](n4cnc5c(N)ncnc54)[C@H](OP(=O)([O-])[O-])[C@@H]3O)[C@@H](O)[C@H]2O)C=CC1
- H(+) [hydron]: CHEBI:15378; formula H, charge 1; SMILES [H+]
Right side:
- 20beta-dihydrocorticosterone [20β-dihydrocorticosterone]: CHEBI:189050; formula C21H32O4, charge 0; SMILES C[C@]12C[C@H](O)[C@H]3[C@@H](CCC4=CC(=O)CC[C@@]43C)[C@@H]1CC[C@@H]2[C@H](O)CO
- NADP(+) [NADP(3−)]: CHEBI:58349; formula C21H25N7O17P3, charge -3; SMILES NC(=O)c1ccc[n+]([C@@H]2O[C@H](COP(=O)([O-])OP(=O)([O-])OC[C@H]3O[C@@H](n4cnc5c(N)ncnc54)[C@H](OP(=O)([O-])[O-])[C@@H]3O)[C@@H](O)[C@H]2O)c1
Reaction SMILES (left to right): [H][C@@]12CC[C@]([H])(C(=O)CO)[C@@]1(C)C[C@H](O)[C@@]1([H])[C@@]2([H])CCC2=CC(=O)CC[C@@]21C.NC(=O)C1=CN([C@@H]2O[C@H](COP(=O)([O-])OP(=O)([O-])OC[C@H]3O[C@@H](N4C=NC5=C4N=CN=C5N)[C@H](OP(=O)([O-])[O-])[C@@H]3O)[C@@H](O)[C@H]2O)C=CC1.[H+]>>[H][C@@]12CC[C@]([H])([C@H](O)CO)[C@@]1(C)C[C@H](O)[C@@]1([H])[C@@]2([H])CCC2=CC(=O)CC[C@@]21C.NC(=O)C1=CC=C[N+]([C@@H]2O[C@H](COP(=O)([O-])OP(=O)([O-])OC[C@H]3O[C@@H](N4C=NC5=C4N=CN=C5N)[C@H](OP(=O)([O-])[O-])[C@@H]3O)[C@@H](O)[C@H]2O)=C1
Status: approved, chemically balanced.
Gene Ontology function: GO:0004090 carbonyl reductase (NADPH) activity
Specific form of: a secondary alcohol + NADP(+) = a ketone + NADPH + H(+) (RHEA:19257)

Enzymes curated in Swiss-Prot (8 proteins, 8 organisms):
- Mus musculus (Mouse): Cbr1, Carbonyl reductase [NADPH] 1 (P48758; physiological direction left-to-right; experimental; PMID:33785425)
- Bos taurus (Bovine): CBR1, Carbonyl reductase [NADPH] 1 (Q3SZD7; physiological direction left-to-right; by similarity)
- Homo sapiens (Human): CBR1, Carbonyl reductase [NADPH] 1 (P16152; physiological direction left-to-right; by similarity)
- Macaca fascicularis (Crab-eating macaque) (Cynomolgus monkey): CBR1, Carbonyl reductase [NADPH] 1 (Q8MI29; physiological direction left-to-right; by similarity)
- Oryctolagus cuniculus (Rabbit): CBR1, Carbonyl reductase [NADPH] 1 (P47844; physiological direction left-to-right; by similarity)
- Pongo abelii (Sumatran orangutan) (Pongo pygmaeus abelii): CBR1, Carbonyl reductase [NADPH] 1 (Q5RCU5; physiological direction left-to-right; by similarity)
- Rattus norvegicus (Rat): Cbr1, Carbonyl reductase [NADPH] 1 (P47727; physiological direction left-to-right; by similarity)
- Sus scrofa (Pig): CBR1, Carbonyl reductase [NADPH] 1 (Q28960; physiological direction left-to-right; by similarity)

Literature: PMID:28878267
